methyl-(4-carboxyphenyl)glycine
Rattus norvegicus, Comparative Toxicogenomics Database, MeSH C474696

Interactions in context:
- methyl-(4-carboxyphenyl)glycine inhibits the reaction [Potassium Chloride affects the localization of FMR1 protein] (PMID 15028757)

Effects on cell and tissue processes:
- methyl-(4-carboxyphenyl)glycine results in decreased adenylate cyclase-inhibiting G protein-coupled glutamate receptor signaling pathway, in Hippocampus (PMID 35137321)
